Candidate Homo sapiens genes, from OCR of the figure and alias matching: EBP, RYR1, AKT1, IGF1R

Caption: Reduction of mtDNA content below 70% disrupts ΔΨm which results in elevated cytosolic Ca2+ and activation of Calcineurin. This initiates a signaling pathway involving a number of kinases and transcription factors along with a mitochondrial stress activated transcriptional coactivator, hnRNPA2. The resultant of this signaling is an upregulation of nuclear genes leading to cellular reprogramming towards tumorigenesis.
Paper: Mitochondrial Retrograde Signaling at the crossroads of tumor bioenergetics, genetics and epigenetics. Manti Guha, et al. Mitochondrion. ;13(6):10.1016/j.mito.2013.08.007. PMC3832239, Figure 2
Pathway figure: Mitochondrial Retrograde Signaling at the crossroads of tumor bioenergetics, genetics and epigenetics
